Type: protein
Organism: Homo sapiens

Curated causal relations that act on it:
1. PCDHA10 (Protocadherin alpha-10) up-regulates the activity of [this protein] by binding.
  Evidence (PMID 16697637; Homo sapiens, central nervous system): The clustered protocadherins comprise the largest subfamily of the cadherin superfamily and are predominantly expressed in the nervous system. Pcdh-alpha proteins interact with beta1-integrin to promote cell adhesion. They also form oligomers with Pcdh-gamma proteins at the same membrane sites.
2. PCDHA2 (Protocadherin alpha-2) up-regulates the activity of [this protein] by binding.
  Evidence (PMID 16697637; Homo sapiens, central nervous system): The clustered protocadherins comprise the largest subfamily of the cadherin superfamily and are predominantly expressed in the nervous system. Pcdh-alpha proteins interact with beta1-integrin to promote cell adhesion. They also form oligomers with Pcdh-gamma proteins at the same membrane sites.

Regulated entity: PCDHGC4
Identifier: Q9Y5F7
Protein name: Protocadherin gamma-C4